Mark1 (microtubule affinity regulating kinase 1)
Rattus norvegicus, PhosphoSitePlus regulatory sites

Protein type: EC 2.7.11.1; EC 2.7.11.26; KINASE; Kinase, protein; Protein kinase, CAMK; Protein kinase, Ser/Thr (non-receptor)
UniProt: O08678

Modified sites with a known effect (2):
- T215 phosphorylation: TVGNKLDtFCGSPPY | domain Pkinase | function: enzymatic activity, induced | PMID 9108484
- S219 phosphorylation: KLDTFCGsPPYAAPE | domain Pkinase | function: enzymatic activity, induced | PMID 9108484
